# beta-copaene synthase
EC 4.2.3.127
Class: Lyases > Carbon-oxygen lyases > Acting on phosphates
Systematic name: (2E,6E)-farnesyl-diphosphate diphosphate-lyase (cyclizing, beta-copaene-forming)
Also called: cop4

[Reaction]
- (2E,6E)-farnesyl diphosphate = beta-copaene + diphosphate

[Reactions in KEGG]
- trans,trans-Farnesyl diphosphate <=> beta-Copaene + Diphosphate (R10006)

[Substrates]
- (2E,6E)-farnesyl diphosphate

[Products]
- beta-copaene; diphosphate

[Comment]
- Isolated from the fungus Coprinus cinereus. The enzyme also forms (+)-delta-cadinene, beta-cubebene, (+)-sativene and traces of several other sequiterpenoids [1-3]. beta-Copaene is formed in the presence of Mg2+ but not Mn2+ [2]. See EC 4.2.3.13, (+)-delta-cadinene synthase, EC 4.2.3.128, beta-cubebene synthase, and EC 4.2.3.129, (+)-sativene synthase.

[Orthologs]
- cubebol/beta-copaene/beta-cubebene/(+)-sativene synthase (COP4, K22058)

[History]
- EC 4.2.3.127 created 2012

[References]
- Agger S et al. Diversity of sesquiterpene synthases in the basidiomycete Coprinus cinereus. Mol Microbiol 72:1181-95 (2009) PMID:19400802
- Lopez-Gallego F et al. Sesquiterpene synthases Cop4 and Cop6 from Coprinus cinereus: catalytic promiscuity and cyclization of farnesyl pyrophosphate geometric isomers. Chembiochem 11:1093-106 (2010) PMID:20419721
- Lopez-Gallego F et al. Selectivity of fungal sesquiterpene synthases: role of the active site's H-1 alpha loop in catalysis. Appl Environ Microbiol 76:7723-33 (2010) PMID:20889795
